RNF32
Organism: Homo sapiens
Identifier: Q9H0A6
Protein name: RING finger protein 32

Regulation collected from pathway and interaction resources:
- BIRC6+RPS27A complex activates RNF32 [SIGNOR; PMID 34199813]
- BIRC6+UBA52 complex activates RNF32 [SIGNOR; PMID 34199813]
- BIRC6+UBB complex activates RNF32 [SIGNOR; PMID 34199813]
- BIRC6+UBC complex activates RNF32 [SIGNOR; PMID 34199813]
- RPS27A+UBE2A complex activates RNF32 [SIGNOR; PMID 34199813]
- RPS27A+UBE2B complex activates RNF32 [SIGNOR; PMID 34199813]
- RPS27A+UBE2C complex activates RNF32 [SIGNOR; PMID 34199813]
- RPS27A+UBE2D1 complex activates RNF32 [SIGNOR; PMID 34199813]
- RPS27A+UBE2D2 complex activates RNF32 [SIGNOR; PMID 34199813]
- RPS27A+UBE2D3 complex activates RNF32 [SIGNOR; PMID 34199813]
- RPS27A+UBE2D4 complex activates RNF32 [SIGNOR; PMID 34199813]
- RPS27A+UBE2E1 complex activates RNF32 [SIGNOR; PMID 34199813]
- RPS27A+UBE2E2 complex activates RNF32 [SIGNOR; PMID 34199813]
- RPS27A+UBE2E3 complex activates RNF32 [SIGNOR; PMID 34199813]
- RPS27A+UBE2G1 complex activates RNF32 [SIGNOR; PMID 34199813]
- RPS27A+UBE2G2 complex activates RNF32 [SIGNOR; PMID 34199813]
- RPS27A+UBE2H complex activates RNF32 [SIGNOR; PMID 34199813]
- RPS27A+UBE2I complex activates RNF32 [SIGNOR; PMID 34199813]
- RPS27A+UBE2J1 complex activates RNF32 [SIGNOR; PMID 34199813]
- RPS27A+UBE2J2 complex activates RNF32 [SIGNOR; PMID 34199813]
- RPS27A+UBE2K complex activates RNF32 [SIGNOR; PMID 34199813]
- RPS27A+UBE2L3 complex activates RNF32 [SIGNOR; PMID 34199813]
- RPS27A+UBE2L5 complex activates RNF32 [SIGNOR; PMID 34199813]
- RPS27A+UBE2L6 complex activates RNF32 [SIGNOR; PMID 34199813]
- RPS27A+UBE2M complex activates RNF32 [SIGNOR; PMID 34199813]
- RPS27A+UBE2N complex activates RNF32 [SIGNOR; PMID 34199813]
- RPS27A+UBE2NL complex activates RNF32 [SIGNOR; PMID 34199813]
- RPS27A+UBE2Q1 complex activates RNF32 [SIGNOR; PMID 34199813]
- RPS27A+UBE2Q2 complex activates RNF32 [SIGNOR; PMID 34199813]
- RPS27A+UBE2R2 complex activates RNF32 [SIGNOR; PMID 34199813]
- RPS27A+UBE2S complex activates RNF32 [SIGNOR; PMID 34199813]
- RPS27A+UBE2T complex activates RNF32 [SIGNOR; PMID 34199813]
- RPS27A+UBE2U complex activates RNF32 [SIGNOR; PMID 34199813]
- RPS27A+UBE2V1 complex activates RNF32 [SIGNOR; PMID 34199813]
- RPS27A+UBE2V2 complex activates RNF32 [SIGNOR; PMID 34199813]
- RPS27A+UBE2W complex activates RNF32 [SIGNOR; PMID 34199813]
- RPS27A+UBE2Z complex activates RNF32 [SIGNOR; PMID 34199813]
- UBA52+UBE2A complex activates RNF32 [SIGNOR; PMID 34199813]
- UBA52+UBE2B complex activates RNF32 [SIGNOR; PMID 34199813]
- UBA52+UBE2C complex activates RNF32 [SIGNOR; PMID 34199813]
- UBA52+UBE2D1 complex activates RNF32 [SIGNOR; PMID 34199813]
- UBA52+UBE2D2 complex activates RNF32 [SIGNOR; PMID 34199813]
- UBA52+UBE2D3 complex activates RNF32 [SIGNOR; PMID 34199813]
- UBA52+UBE2D4 complex activates RNF32 [SIGNOR; PMID 34199813]
- UBA52+UBE2E1 complex activates RNF32 [SIGNOR; PMID 34199813]
- UBA52+UBE2E2 complex activates RNF32 [SIGNOR; PMID 34199813]
- UBA52+UBE2E3 complex activates RNF32 [SIGNOR; PMID 34199813]
- UBA52+UBE2G1 complex activates RNF32 [SIGNOR; PMID 34199813]
- UBA52+UBE2G2 complex activates RNF32 [SIGNOR; PMID 34199813]
- UBA52+UBE2H complex activates RNF32 [SIGNOR; PMID 34199813]
- UBA52+UBE2I complex activates RNF32 [SIGNOR; PMID 34199813]
- UBA52+UBE2J1 complex activates RNF32 [SIGNOR; PMID 34199813]
- UBA52+UBE2J2 complex activates RNF32 [SIGNOR; PMID 34199813]
- UBA52+UBE2K complex activates RNF32 [SIGNOR; PMID 34199813]
- UBA52+UBE2L3 complex activates RNF32 [SIGNOR; PMID 34199813]
- UBA52+UBE2L5 complex activates RNF32 [SIGNOR; PMID 34199813]
- UBA52+UBE2L6 complex activates RNF32 [SIGNOR; PMID 34199813]
- UBA52+UBE2M complex activates RNF32 [SIGNOR; PMID 34199813]
- UBA52+UBE2N complex activates RNF32 [SIGNOR; PMID 34199813]
- UBA52+UBE2NL complex activates RNF32 [SIGNOR; PMID 34199813]
- UBA52+UBE2Q1 complex activates RNF32 [SIGNOR; PMID 34199813]
- UBA52+UBE2Q2 complex activates RNF32 [SIGNOR; PMID 34199813]
- UBA52+UBE2R2 complex activates RNF32 [SIGNOR; PMID 34199813]
- UBA52+UBE2S complex activates RNF32 [SIGNOR; PMID 34199813]
- UBA52+UBE2T complex activates RNF32 [SIGNOR; PMID 34199813]
- UBA52+UBE2U complex activates RNF32 [SIGNOR; PMID 34199813]
- UBA52+UBE2V1 complex activates RNF32 [SIGNOR; PMID 34199813]
- UBA52+UBE2V2 complex activates RNF32 [SIGNOR; PMID 34199813]
- UBA52+UBE2W complex activates RNF32 [SIGNOR; PMID 34199813]
- UBA52+UBE2Z complex activates RNF32 [SIGNOR; PMID 34199813]
- UBB+UBE2A complex activates RNF32 [SIGNOR; PMID 34199813]
- UBB+UBE2B complex activates RNF32 [SIGNOR; PMID 34199813]
- UBB+UBE2C complex activates RNF32 [SIGNOR; PMID 34199813]
- UBB+UBE2D1 complex activates RNF32 [SIGNOR; PMID 34199813]
- UBB+UBE2D2 complex activates RNF32 [SIGNOR; PMID 34199813]
- UBB+UBE2D3 complex activates RNF32 [SIGNOR; PMID 34199813]
- UBB+UBE2D4 complex activates RNF32 [SIGNOR; PMID 34199813]
- UBB+UBE2E1 complex activates RNF32 [SIGNOR; PMID 34199813]
- UBB+UBE2E2 complex activates RNF32 [SIGNOR; PMID 34199813]
- UBB+UBE2E3 complex activates RNF32 [SIGNOR; PMID 34199813]
- UBB+UBE2G1 complex activates RNF32 [SIGNOR; PMID 34199813]
- UBB+UBE2G2 complex activates RNF32 [SIGNOR; PMID 34199813]
- UBB+UBE2H complex activates RNF32 [SIGNOR; PMID 34199813]
- UBB+UBE2I complex activates RNF32 [SIGNOR; PMID 34199813]
- UBB+UBE2J1 complex activates RNF32 [SIGNOR; PMID 34199813]
- UBB+UBE2J2 complex activates RNF32 [SIGNOR; PMID 34199813]
- UBB+UBE2K complex activates RNF32 [SIGNOR; PMID 34199813]
- UBB+UBE2L3 complex activates RNF32 [SIGNOR; PMID 34199813]
- UBB+UBE2L5 complex activates RNF32 [SIGNOR; PMID 34199813]
- UBB+UBE2L6 complex activates RNF32 [SIGNOR; PMID 34199813]
- UBB+UBE2M complex activates RNF32 [SIGNOR; PMID 34199813]
- UBB+UBE2N complex activates RNF32 [SIGNOR; PMID 34199813]
- UBB+UBE2NL complex activates RNF32 [SIGNOR; PMID 34199813]
- UBB+UBE2Q1 complex activates RNF32 [SIGNOR; PMID 34199813]
- UBB+UBE2Q2 complex activates RNF32 [SIGNOR; PMID 34199813]
- UBB+UBE2R2 complex activates RNF32 [SIGNOR; PMID 34199813]
- UBB+UBE2S complex activates RNF32 [SIGNOR; PMID 34199813]
- UBB+UBE2T complex activates RNF32 [SIGNOR; PMID 34199813]
- UBB+UBE2U complex activates RNF32 [SIGNOR; PMID 34199813]
- UBB+UBE2V1 complex activates RNF32 [SIGNOR; PMID 34199813]
- UBB+UBE2V2 complex activates RNF32 [SIGNOR; PMID 34199813]
- UBB+UBE2W complex activates RNF32 [SIGNOR; PMID 34199813]
- UBB+UBE2Z complex activates RNF32 [SIGNOR; PMID 34199813]
- UBC+UBE2A complex activates RNF32 [SIGNOR; PMID 34199813]
- UBC+UBE2B complex activates RNF32 [SIGNOR; PMID 34199813]
- UBC+UBE2C complex activates RNF32 [SIGNOR; PMID 34199813]
- UBC+UBE2D1 complex activates RNF32 [SIGNOR; PMID 34199813]
- UBC+UBE2D2 complex activates RNF32 [SIGNOR; PMID 34199813]
- UBC+UBE2D3 complex activates RNF32 [SIGNOR; PMID 34199813]
- UBC+UBE2D4 complex activates RNF32 [SIGNOR; PMID 34199813]
- UBC+UBE2E1 complex activates RNF32 [SIGNOR; PMID 34199813]
- UBC+UBE2E2 complex activates RNF32 [SIGNOR; PMID 34199813]
- UBC+UBE2E3 complex activates RNF32 [SIGNOR; PMID 34199813]
- UBC+UBE2G1 complex activates RNF32 [SIGNOR; PMID 34199813]
- UBC+UBE2G2 complex activates RNF32 [SIGNOR; PMID 34199813]
- UBC+UBE2H complex activates RNF32 [SIGNOR; PMID 34199813]
- UBC+UBE2I complex activates RNF32 [SIGNOR; PMID 34199813]
- UBC+UBE2J1 complex activates RNF32 [SIGNOR; PMID 34199813]
- UBC+UBE2J2 complex activates RNF32 [SIGNOR; PMID 34199813]
- UBC+UBE2K complex activates RNF32 [SIGNOR; PMID 34199813]
- UBC+UBE2L3 complex activates RNF32 [SIGNOR; PMID 34199813]
- UBC+UBE2L5 complex activates RNF32 [SIGNOR; PMID 34199813]
- UBC+UBE2L6 complex activates RNF32 [SIGNOR; PMID 34199813]
- UBC+UBE2M complex activates RNF32 [SIGNOR; PMID 34199813]
- UBC+UBE2N complex activates RNF32 [SIGNOR; PMID 34199813]
- UBC+UBE2NL complex activates RNF32 [SIGNOR; PMID 34199813]
- UBC+UBE2Q1 complex activates RNF32 [SIGNOR; PMID 34199813]
- UBC+UBE2Q2 complex activates RNF32 [SIGNOR; PMID 34199813]
- UBC+UBE2R2 complex activates RNF32 [SIGNOR; PMID 34199813]
- UBC+UBE2S complex activates RNF32 [SIGNOR; PMID 34199813]
- UBC+UBE2T complex activates RNF32 [SIGNOR; PMID 34199813]
- UBC+UBE2U complex activates RNF32 [SIGNOR; PMID 34199813]
- UBC+UBE2V1 complex activates RNF32 [SIGNOR; PMID 34199813]
- UBC+UBE2V2 complex activates RNF32 [SIGNOR; PMID 34199813]
- UBC+UBE2W complex activates RNF32 [SIGNOR; PMID 34199813]
- UBC+UBE2Z complex activates RNF32 [SIGNOR; PMID 34199813]
- ESR1 (Estrogen receptor) regulates transcription of RNF32 [HTRIdb; PMID 18414489]
- Binding partners, no direction known: APP [HINT, InnateDB, Lit-BM-17; PMID 21244100, 21832049, 21163940]; FIBP [HPRD, SPIKE; PMID 16169070]

Intercellular roles and location: intracellular